PRLR (prolactin receptor)
Signalling relations curated in SPIKE. Organism: Homo sapiens.

- Downstream: PRLR activates (+) JAK2 by physical interaction [Murray 2007, PMID 17312100]
- Interacts with: VAV2 (Y2H) [PMID 17145710]; YWHAG [PMID 12819209]; YWHAZ [PMID 12819209]; CSH1 (Y2H) [PMID 17145710]; GH1 [PMID 7984244]; NEK3 (Y2H) [PMID 17145710]